# POLR2A+POLR2B+POLR2C+POLR2D+POLR2E+POLR2F+POLR2G+POLR2H+POLR2I+POLR2J+POLR2K+POLR2L
Organism: Homo sapiens
Identifier: complex of O15514_P19387_P19388_P24928_P30876_P36954_P52434_P52435_P53803_P61218_P62487_P62875

Regulation collected from pathway and interaction resources:
1. Binding partners, no direction known: CDC73+CTR9+LEO1+PAF1+SKIC8 [SPIKE; PMID 19906718]; TCEA2 [SPIKE; PMID 17913884]; XAB2 [SPIKE; PMID 10944529]

Intercellular roles and location: intracellular